Text mining of the figure suggests these Homo sapiens genes: IL6, TLR4, TSC2, MTOR

Caption: Mechanisms of microbiota disruption leading to an inflammatory environment. (1) The NF-κB heterodimer is usually composed of the p50 and p65 subunits. It is present in the cytoplasm and is inactivated by the inhibitory molecule IkBα. The IkB protein is activated when a specific IKK acts on the IkB protein. This causes NF-κB to translocate to the nucleus and initiate transcription of the target gene. (2) JAK/STAT signaling pathway. Cytokine binding induces receptor dimerization. Upon ligand binding, JAKs are activated and phosphorylate each other, then recruit, bind, and phosphorylate STATs in the cytoplasm, which are then dimerized and transported to the nucleus. The dimerized STATs bind directly to DNA, altering chromatin structure and inducing gene expression of inflammatory mediators. (3) MAPK signaling pathway. The pathway of MAPK consists of MAPK kinase (MKKK), MAPK kinase (MKK), and MAPK, that is, the MAP3K-MAP2K-MAPK chain. These three kinases can be activated sequentially to transmit signals from upstream to downstream. Of the four MAPK signaling pathways, those associated with inflammation, apoptosis, and growth are JNK and p38. (4) PIK3CA/AKT/mTOR signaling pathway. AKT is activated by phosphorylation of PDK1 and also by the RAS/MAPK pathway. On the cell surface, members of the tyrosine kinase receptor activate intracellular cofactors that regulate the PIK3 pathway. MAPK interacts with transcription factors in the nucleus, thereby affecting gene expression.Source: Created with figdraw.com.IKK, IkB kinase
Paper: Therapeutic potential of fecal microbiota transplantation in colorectal cancer based on gut microbiota regulation: from pathogenesis to efficacy. Chen Gu, et al. Therap Adv Gastroenterol. 2025;18(NA). PMC11915259, F3
Pathway figure: Microbiota disruption leading to an inflammatory environment
